Pathway figure: Metabolic subnetwork centered on glucose metabolism
Paper: Metabolic reprogramming in tumors: Contributions of the tumor microenvironment. Andrew N. Lane, et al. Genes Dis. 2020 Jun;7(2):185-198. PMC7083762, F1

Caption: Metabolic subnetwork centered on glucose metabolism. Double headed arrows represent reversible reactions catalyzed by the same enzyme; two arrows represent reactions catalyzed by different enzymes. Enzyme names are in red. G6P: glucose-6-phosphate; F6P fructose-6-phosphate; F1,6BP fructose-1,6-bisphosphate; GAP glyceraldehyde-3-phosphate; DHAP dihydroxyacetone phosphate; 1,3bisPG 1,3-bisphosphoglycerate; 2PGA 2-phosphogycerate; PEP phosphoenolpyruvate; Pyr pyruvate; OAA oxaloacetate; AcCoA acetyl CoA; Lac lactate; Ru5P ribose-5-phosphate; GSH reduced glutathione; GALK galactose 1 kinase; GALT galcaose-1-phosphate uridyltransferase; HK hexokinase; G6Pase glucose-6-phosphatase; PGI phosphoglucose isomerase; PFK1 phosphofructokinase 1; FBPase fructose 1,6 bisphosphatase; ALD aldolase; GAPDH glyceraldehyde-3- phosphate dehydrogenase; PGK phosphoglycerate kinase; PGM phosphoglycerate mutase; ENO enolase; PK pyruvate kinase; LDH lactate dehydrogenase; ALT alanine aminotransferase; PC pyruvate carboxylase; PDH pyruvate dehydrogenase; GOT glutamate oxaloacetate aminotransferase; PPPox oxidative branch of the pentose phosphate pathway; PPPnx non-oxidative branch of the pentose phosphate pathway.
